tRNAs (cpd28596) in ModelSEED biochemistry

formula C28H35N11O21P3R, charge -2; SMILES *OP(=O)(O)OC[C@H]1O[C@@H](n2ccc(N)nc2=O)[C@H](O)[C@@H]1OP(=O)([O-])OC[C@H]1O[C@@H](n2ccc(N)nc2=O)[C@H](O)[C@@H]1OP(=O)([O-])OC[C@H]1O[C@@H](n2cnc3c(N)ncnc32)[C@H](O)[C@@H]1O

Synonyms: an uncharged tRNA

MetaCyc tRNAs

Formed in:
- NAD + 2-phospho-ligated-tRNA <=> H2O + Nicotinamide + ADP-ribose 1'',2''-phosphate + tRNAs (rxn17673, EC 2.7.1.160)
- CPD0-2354 <=> ssRNAs + tRNAs (rxn26402, EC 3.1.26.5)
- Phosphate + CPD0-2353 <=> Ribonucleoside-Diphosphates + tRNAs (rxn26405, EC 2.7.7.56)
- CPD0-2353 <=> Nucleoside-Monophosphates + tRNAs (rxn26407, EC 3.1.13.5)
- H2O + D-aminoacyl-tRNAs <=> D-Amino-Acids + tRNAs (rxn45352)
- H2O + N-Substituted-Aminoacyl-tRNA <=> N-Substituted-Amino-Acids + tRNAs (rxn45920)
- Peptidyl-tRNAs + Charged-tRNAs <=> Peptidyl-AminoAcyl-tRNAs + tRNAs (rxn46245, EC 2.3.2.12)
- H2O + CPD0-2354 <=> tRNAs + tRNA-fragment (rxn46933, EC 3.1.26.5)